Reaction: H(+) + gamma-Coniceine + NADPH = NADP(+) + (+)-coniine
Mass and charge balanced.
Compounds:
- H(+) (MNXM1; mnx:PROTON), H, charge 1, SMILES [H+]
- gamma-Coniceine (MNXM5994; chebi:10561), C8H15N, charge 0, SMILES CCCC1=NCCCC1
- NADPH (MNXM738702; chebi:57783), C21H26N7O17P3, charge -4, SMILES NC(=O)C1=CN([C@@H]2O[C@H](COP(=O)([O-])OP(=O)([O-])OC[C@H]3O[C@@H](N4C=NC5=C4N=CN=C5N)[C@H](OP(=O)([O-])[O-])[C@@H]3O)[C@@H](O)[C@H]2O)C=CC1
- NADP(+) (MNXM5; chebi:58349), C21H25N7O17P3, charge -3, SMILES NC(=O)C1=CC=C[N+]([C@@H]2O[C@H](COP(=O)([O-])OP(=O)([O-])OC[C@H]3O[C@@H](N4C=NC5=C4N=CN=C5N)[C@H](OP(=O)([O-])[O-])[C@@H]3O)[C@@H](O)[C@H]2O)=C1
- (+)-coniine (MNXM6484; chebi:28322), C8H17N, charge 0, SMILES CCC[C@H]1CCCCN1

The same reaction in each source database:
- KEGG: gamma-Coniceine + NADPH + H+ <=> Coniine + NADP+
- MetaCyc: H+ + gamma-coniceine + NADPH => coniine + NADP+
- ModelSEED: NADPH + H+ + gamma-Coniceine = NADP + Coniine

Names: coniceine reductase; R08510
EC numbers: 1.5.1; 1.5.1.-
Source identifiers: KEGG R08510, MetaCyc RXN-8982, ModelSEED rxn12153
MetaNetX MNXR112053
